EMT downstream of TGFB and HMGA2
Regulation of Transcription Factor Twist Expression by the DNA Architectural Protein High Mobility Group A2 during Epithelial-to-Mesenchymal Transition. E-Jean Tan, et al. J Biol Chem. 2012 Mar 2;287(10):7134-7145. PMC3293571, F7

Diagram of the molecular pathway that leads to EMT downstream of TGFβ and HMGA2, as analyzed in this study. TGFβ, via Smads induces expression of HMGA2. HMGA2 then binds to the promoters of Snail and Twist and induces their expression. The Snail gene also receives additional inputs from TGFβ, such as ERK MAPK signaling. The five pro-EMT transcription factors (boxed) positively cross-regulate each other to elicit nuclear reprogramming that leads to EMT. Snail and Twist cross-regulate expression of each other albeit weakly (dotted arrow). Snail regulates expression of Slug, ZEB1, and ZEB2, whereas Twist regulates expression of Slug and ZEB1. The possible cross-regulation between ZEB1, ZEB2, and Slug was not examined in this study.

Automatic matches of the figure's words to Homo sapiens gene names (unchecked): HMGA2, ZEB2, ZEB1
Automatic matches of the figure's words to Mus musculus gene names (unchecked): Hmga2, Zeb2, Zeb1
